gibberellin biosynthesis II (early C-3 hydroxylation)

Organism: Arabidopsis thaliana
Source: AraCyc 15.0

Reactions in order:
1. gibberellin A12 + 2-oxoglutarate + oxygen => gibberellin A14 + succinate + CO2 (EC 1.14.11; RXN-6544)
   no enzyme is linked to this step in the database
2. gibberellin A14 + oxygen + 2-oxoglutarate => gibberellin A37 + CO2 + succinate (EC 1.14.11; RXN-7589)
   enzyme: gibberellin 20-oxidase, encoded by GA20ox1 (AT4G25420.1); evidence: experimental, PMID 2236013
3. gibberellin A15 (open lactone form) + 2-oxoglutarate + oxygen => gibberellin A37 + succinate + CO2 (EC 1.14.11; RXN-6522)
   enzyme: gibberellin 3-oxidase, encoded by GA3ox1 (AT1G15550.1); evidence: experimental, PMID 9625708
4. gibberellin A37 + 2-oxoglutarate + oxygen => gibberellin A36 + succinate + CO2 + H2O (EC 1.14.11; RXN-7590)
   no enzyme is linked to this step in the database
   follows step 2
5. gibberellin A36 + oxygen + 2-oxoglutarate + NADP+ => gibberellin A4 + succinate + 2 CO2 + NADPH (EC 1.14.11; RXN-7591)
   enzyme: gibberellin 20-oxidase, encoded by GA20ox1 (AT4G25420.1); evidence: experimental, PMID 2236013

Genes (2): GA20OX1, GA3OX1

Identifier: PWY-5036
Pathway class: Gibberellin biosynthesis
Linked pathways: gibberellin A15 (open lactone form) -> gibberellin biosynthesis I (non C-3, non C-13 hydroxylation); gibberellin A12 -> GA12 biosynthesis
Evidence: experimental
References: PMID 2236013

Summary:
General information: At the time of this review, 136 fully characterized gibberellins (starting with GA1 [PMID 5638147]) have been identified in more than a hundred vascular plant species, seven bacteria and seven fungi [PMID 11986764]. Of these gibberellins only a few have biological activity. Many of the GAs identified early in the history of the discovery of these hormones are the ones which possess the highest biological activity. These include GA1, GA3, GA4, GA5, GA6 and GA7. GA1 is the most active GA for stem elongation in Zea mays and Pisum sativum, while GA4 is the most active GA in Cucurbitaceae and in Arabidopsis thaliana. GA3 (gibberellic acid), on the other hand, has been identified in more than 40 plants and is the major GA in the fungus Gibberella fujikuroi. GA3 is used commercially to promote seed germination, stem elongation and fruit growth. In Lolium, GA5 and GA6 have been shown to enhance flowering, whilst GA1 and GA4 enhanced stem elongation [PMID 12475622].

Gibberellins are diterpenes which, in higher plants, are synthesized in the plastids from glyceraldehyde-3-phosphate and pyruvate via the isopentenyl diphosphate (IPP). They all have either 19 or 20 carbon units grouped into either four or five ring systems (see C20 skeleton and C19 skeleton, respectively). The fifth ring is a lactone ring. GAs containing a tetracyclic ent-gibberellane structure (C20 skeleton) are called C20-GAs, whereas GAs containing a pentacyclic 20-nor-ent-gibberellane structure (C19 skeleton) are called C19-GAs. C20-GAs do not usually have biological activity but can be metabolized to active C19-GAs (note that not all C19-GAs are bioactive).

Gibberellins are believed to be synthesized in young tissues of the shoot and also the developing seed. It is uncertain whether young root tissues also produce gibberellins. There is also some evidence that leaves may be the source of some biosynthesis.

Active gibberellins show many physiological effects, each depending on the type of gibberellin present as well as the species of plant. Some of the physiological processes stimulated by gibberellins are: i) stimulation of stem elongation by stimulating cell division and elongation, ii) stimulation of bolting/flowering in response to long days, iii) interruption of seed dormancy in plants requiring stratification or light to induce germination, iv) stimulation of enzyme production (α-amylases) in germinating cereal grains for mobilization of seed reserves, v) induction of maleness in dioecious flowers (sex expression), vi) parthenocarpic (seedless) fruit development, and vii) delay of senescence in leaves and citrus fruits.

Certain commercial chemicals which are used to stunt growth do so in part because they block the synthesis of gibberellins. Some of these chemicals are phosphon D, amo-1618, cycocel, ancymidol and paclobutrazol (more inhibitors of GA biosynthesis can be found in ). During active growth, the plant will maintain gibberellin homeostasis by metabolizing most gibberellins by rapid hydroxylation to inactive conjugates. Active gibberellin A3 is degraded much slower which helps to explain the symptoms observed in the disease bakanae caused by the rice pathogen Gibberella fujikuroi. This pathogen produces large amounts of GA3 which it secretes. Inactive conjugates might be stored or translocated via the phloem and xylem before their release (activation) at the proper time and in the proper tissue.

This pathway: GA12, the first true gibberellin is synthesized in plastids (see GA12 biosynthesis). It is then further oxidized in the cytosol to a wide range of gibberellins. Depending on the sequence of hydroxylation at the 3β- and 13-positions, parallel pathways branch from GA12 to the C19-GAs, the number and prevalence of these branch pathways varying from species to species. The presence of the early C3-hydroxylation branch pathway, a pathway originating from GA12 and leading to the hydroxylated C19 GA4 via formation of GA14 has been demonstrated in particular in the developing seedlings and endosperm of the pumpkin Cucurbita maxima [PMID 6126862, 9286114]. It was also shown that GA15 could be the subject of C3-hydroxylation, thereby linking the C-3 hydroxylation pathway to the pathway gibberellin biosynthesis I (non C-3, non C-13 hydroxylation).

Enzymes: The reactions of this pathway are catalyzed by 2-oxoglutarate-dependent dioxygenases. The first enzyme, gibberellin 3β-hydroxylase catalyzes the hydroxylation of the C-3 carbon of GA12 or GA15. These enzymes generally have broad spectrum of substrates and do not therefore specifically catalyze the early C-3 hydroxylation but also the 3β-hydroxylation reactions of late C-3 hydroxylation pathways. (Note: one pumpkin enzyme encoded by GA3ox3, however, was shown to specifically catalyze the late C-3 hydroxylation of GA9 to GA4). Gibberellin 20-oxidase, catalyzes the removal of C-20, thereby forming the C19-skeleton in GA4. This enzyme performs the sequential oxidation of C-20 to the alcohol and aldehyde, followed by the removal of the C atom through formation of the 4, 10-lactone ring. The alcohol intermediates (GA15 and GA37) must be in their open lactone form (free alcohol) to be catalyzed by the enzyme. Those gibberellins are however extracted from plants in their closed δ-lactone form (gibberellin A15 (closed lactone form) and gibberellin A37 (closed lactone form)) which is no longer oxidized by GA20-oxidases. Although it is not certain whether this form occurs naturally in planta or is an artifact of the extraction procedure, it is interesting to note that spinach cell-free extracts contain an enzyme able to catalyze the conversion of the δ-lactone form to some free alcohol forms.
